Ortholog: 4-(gamma-glutamylamino)butanal dehydrogenase
KEGG ortholog K09472
Symbol: puuC, aldH
EC: 1.2.1.99

## Reactions catalysed
* gamma-Glutamyl-gamma-aminobutyraldehyde + NAD+ + H2O <=> 4-(L-gamma-Glutamylamino)butanoate + NADH + H+ (R07417)
* gamma-Glutamyl-gamma-aminobutyraldehyde + NADP+ + H2O <=> 4-(L-gamma-Glutamylamino)butanoate + NADPH + H+ (R07418)

## Pathways
* Arginine and proline metabolism (map00330)
* Metabolic pathways (map01100)

## Modules
* GABA biosynthesis, prokaryotes, putrescine => GABA (M00136)

## Functional classification
* Enzymes > 1. Oxidoreductases > 1.2  Acting on the aldehyde or oxo group of donors > 1.2.1  With NAD+ or NADP+ as acceptor > 1.2.1.99  4-(gamma-glutamylamino)butanal dehydrogenase

## Genes in model organisms
* Escherichia coli K-12 MG1655: puuC
* Pseudomonas aeruginosa PAO1: PA0219, PA4189

## Cross-references
* COG: COG1012

## References
* Kurihara S et al. A novel putrescine utilization pathway involves gamma-glutamylated intermediates of Escherichia coli K-12. J Biol Chem 280:4602-8 (2005) doi:10.1074/jbc.M411114200
* Jo JE et al. Cloning, expression, and characterization of an aldehyde dehydrogenase from Escherichia coli K-12 that utilizes 3-Hydroxypropionaldehyde as a substrate. Appl Microbiol Biotechnol 81:51-60 (2008) doi:10.1007/s00253-008-1608-x
